tryptaminium (Homo sapiens): relations recorded in Recon X
These relations were computed from reaction records, so a cited paper may support only one of the underlying steps.

tryptaminium is produced from L-tryptophan [PMID 9924972].
tryptaminium is used to produce ammonium [PMID 8920635, 9653080, 9924972, 15035803]; hydrogen peroxide [PMID 8920635, 9653080, 9924972, 15035803]; indol-3-ylacetaldehyde [PMID 8920635, 9653080, 9924972, 15035803].
tryptaminium reacts with formaldehyde [PMID 8891913].